Pathway figure: Risk factors for endometrial cancer
Paper: Estrogen Signaling in Endometrial Cancer: a Key Oncogenic Pathway with Several Open Questions. Adriana C. Rodriguez, et al. Horm Cancer. 2019 Jun;10(2-3):51-63. PMC6542701, F1

Caption: Risk factors for endometrial cancer. In general, estrogens, including 17β-estradiol (E2), drive endometrial growth and progestogens, including progesterone (P4), block endometrial growth and promote differentiation. Excess estrogens can be caused by obesity, where adipose tissue can synthesize estrogens, estrogen only hormone replacement therapy (HRT), and breast cancer treatment with tamoxifen, which acts as a partial ER agonist in endometrial cells. Loss of progesterone, which can occur due to anovulation, can also contribute to endometrial growth
